Organism: Homo sapiens

Regulation collected from pathway and interaction resources:
1. GSK3B (Glycogen synthase kinase-3 beta) activates (majority of sources) or inhibits [this gene product] [ACSN, HPRD, HPRD-phos, NetworKIN, PhosphoPoint, PhosphoSite, REACH, SIGNOR, SPIKE, iPTMnet, phosphoELM; PMID 17318175, 19366350, 21406690, 21606194, 21709260, 12063245, 19651622, 20068231, 17570479, 12809556, 16126726, 25753203, 16415348]
2. MAPK3 (Mitogen-activated protein kinase 3) activates [this gene product] [ACSN, HPRD, HPRD-phos, PhosphoPoint, PhosphoSite, SIGNOR, Wang, iPTMnet, phosphoELM; PMID 11226259, 12063245, 12738796, 15547943, 17496910, 18039929, 19541618, 19565474, 21965663, 19413330, 19651622, 20068231]
3. DYRK1A (Dual specificity tyrosine-phosphorylation-regulated kinase 1A) activates [this gene product] [ACSN, HPRD, PhosphoSite, REACH, SIGNOR, Sparser, iPTMnet, phosphoELM; PMID 12063245, 18455992, 19685005, 21709260, 21965663, 9932450, 12809556, 16126726, 24021800, 25753203]
4. MAPK1 (Mitogen-activated protein kinase 1) activates [this gene product] [ACSN, HPRD, PhosphoSite, REACH, SIGNOR, Sparser, iPTMnet, phosphoELM; PMID 11226259, 12063245, 12738796, 15547943, 17496910, 18039929, 19541618, 19565474, 21965663, 24751678]
5. MAPK4 (Mitogen-activated protein kinase 4) acts on [this gene product] [ACSN, HPRD, PhosphoSite, phosphoELM; PMID 11226259, 12063245, 12738796, 15547943, 17496910, 18039929, 19541618, 19565474, 21965663]
6. MAPK6 (Mitogen-activated protein kinase 6) acts on [this gene product] [ACSN, HPRD, PhosphoSite, phosphoELM; PMID 11226259, 12063245, 12738796, 15547943, 17496910, 18039929, 19541618, 19565474, 21965663]
7. GSK3A (Glycogen synthase kinase-3 alpha) acts on [this gene product] [ACSN, PhosphoPoint, PhosphoSite; PMID 17318175, 19366350, 21406690, 21606194, 21709260, 12063245]
8. PPP3CA (Protein phosphatase 3 catalytic subunit alpha) acts on [this gene product] [DEPOD, ELM, HINT, HPRD, Lit-BM-17; PMID 12063245, 32936779, 10861295, 33961781, 23118980, 26186194]
9. PPP3CB (Serine/threonine-protein phosphatase 2B catalytic subunit beta isoform) acts on [this gene product] [DEPOD, HINT, IntAct; PMID 12063245, 33961781, 35914814]
10. MAP3K3 (Mitogen-activated protein kinase kinase kinase 3) activates [this gene product] [HPRD, PhosphoPoint, PhosphoSite, SIGNOR, iPTMnet, phosphoELM; PMID 16126726, 12809556]
11. LRRK2 (Leucine-rich repeat serine/threonine-protein kinase 2) activates [this gene product] [SIGNOR; PMID 28553204]
12. MAP3K14 (Mitogen-activated protein kinase kinase kinase 14) activates [this gene product] [SPIKE; PMID 18056702]
13. MAP3K7 (Mitogen-activated protein kinase kinase kinase 7) activates [this gene product] [SIGNOR; PMID 19136967]
14. MAPK7 (Mitogen-activated protein kinase 7) inhibits [this gene product] [HPRD, PhosphoSite, SPIKE, phosphoELM; PMID 16415348]
15. PPP3CC (Serine/threonine-protein phosphatase 2B catalytic subunit gamma isoform) acts on [this gene product] [DEPOD; PMID 12063245]
16. PRKACA (cAMP-dependent protein kinase catalytic subunit alpha) acts on [this gene product] [PhosphoSite, iPTMnet; PMID 25753203]
17. Signalling regulators without a cited paper, each inhibits [this gene product]: HES1, TLE1 [Wang]
18. Signalling regulators without a cited paper, each acts on [this gene product]: MAPK10, MAPK15, MAPK8, MAPK9, NLK [HPRD, PhosphoSite, phosphoELM]
19. Signalling regulators without a cited paper, each activates [this gene product]: NFATC2, VEGFA [Wang]
20. NFATC1 (Nuclear factor of activated T-cells, cytoplasmic 1) induces transcription of [this gene product] [GEREDB, KEGG; PMID 15448146, 17693409]
21. AR (Androgen receptor) regulates transcription of [this gene product] [HTRIdb; PMID 20610535]
22. CEBPB (CCAAT/enhancer-binding protein beta) induces transcription of [this gene product] [ExTRI, GEREDB, NTNU.Curated; PMID 20371871]
23. EGR1 (Early growth response protein 1) induces transcription of [this gene product] [ExTRI, NTNU.Curated, PAZAR, DoRothEA confidence D; PMID 19124655]
24. HES1 (Transcription factor HES-1) represses transcription of [this gene product] [SIGNOR; PMID 15866158]
25. JUN (Transcription factor Jun) induces transcription of [this gene product] [ENCODE-proximal, GEREDB, SIGNOR; PMID 18641051]
26. NFATC2 (Nuclear factor of activated T-cells, cytoplasmic 2) induces transcription of [this gene product] [ExTRI, NTNU.Curated; PMID 15975916]
27. STAT2 (Signal transducer and activator of transcription 2) induces transcription of [this gene product] [TRRUST, DoRothEA confidence D; PMID 22426484]
28. Transcription factors without a cited paper, each regulates transcription of [this gene product]: NFATC3 [JASPAR, KEGG, DoRothEA confidence C]
29. hsa-miR-124-3p targets the mRNA of [this gene product] [miRTarBase; PMID 32467610]
30. Phosphorylation at Ser28 by GSK3B [HPRD, KEA; PMID 12063245, 19651622, 20068231]; GSK3A [KEA; PMID 12063245]
31. Phosphorylation at Ser32 by MAPK3 [HPRD, KEA; PMID 12063245, 19413330, 19651622, 20068231]
32. Phosphorylation at Ser93 by PRKACA [PhosphoSite]
33. Phosphorylation at Ser108 by GSK3B [HPRD, KEA; PMID 12063245, 19651622, 20068231, 17570479]; GSK3A [KEA; PMID 12063245]
34. Phosphorylation at Ser112 by MAPK3 [HPRD, KEA; PMID 12063245, 19413330, 19651622, 20068231]
35. Phosphorylation at Ser163 by GSK3B [HPRD, KEA, PhosphoSite, REACH, SIGNOR, phosphoELM; PMID 12063245, 19651622, 20068231, 25753203]; GSK3A [KEA; PMID 12063245]; MAP3K3 [HPRD, PhosphoSite, phosphoELM]
36. Phosphorylation at Ser167 by MAPK3 [HPRD, KEA, PhosphoSite, SIGNOR, phosphoELM; PMID 12063245, 19413330, 19651622, 20068231]; DYRK1A [HPRD, PhosphoSite, REACH, SIGNOR, Sparser, phosphoELM; PMID 12809556, 16126726, 24021800, 25753203]; MAP3K3 [HPRD, PhosphoSite, SIGNOR, phosphoELM; PMID 12809556, 16126726]; MAPK1 [HPRD, PhosphoSite, REACH, SIGNOR, Sparser, phosphoELM; PMID 12063245, 24751678]; MAPK6 [HPRD, PhosphoSite, phosphoELM]; MAPK4 [HPRD, PhosphoSite, phosphoELM]; MAPK7 [HPRD, PhosphoSite, phosphoELM]; MAPK15 [HPRD, PhosphoSite, phosphoELM]; MAPK8 [HPRD, PhosphoSite, phosphoELM]; MAPK9 [HPRD, PhosphoSite, phosphoELM]; MAPK10 [HPRD, PhosphoSite, phosphoELM]; NLK [HPRD, PhosphoSite, phosphoELM]
37. Phosphorylation at Thr247 by DYRK1A [PhosphoSite]
38. Binding partners, no direction known: DDX25 [KEGG]; PPP3R1 [HINT, IntAct; PMID 33961781, 35914814]; THRB [KEGG]; TRB [KEGG]; TRB [KEGG]

Intercellular roles and location: intracellular

Target: RCAN1
Identifier: P53805
Protein name: Calcipressin-1